A biochemical reaction

Equation
1-(1-Alkenyl)-sn-glycero-3-phosphoethanolamine + H2O <=> 1-(1-Alkenyl)-sn-glycero-3-phosphate + Ethanolamine

Compounds
  H2O (C00001, H2O)
  Ethanolamine (C00189, C2H7NO)
  1-(1-Alkenyl)-sn-glycero-3-phosphoethanolamine (C04635, C7H15NO6PR)
  1-(1-Alkenyl)-sn-glycero-3-phosphate (C15646, C5H10O6PR)

Substrate-product pairs
  Ethanolamine / 1-(1-Alkenyl)-sn-glycero-3-phosphoethanolamine (RC00017)
  1-(1-Alkenyl)-sn-glycero-3-phosphoethanolamine / 1-(1-Alkenyl)-sn-glycero-3-phosphate (RC00425)

Pathways
  Ether lipid metabolism (map00565)
  Metabolic pathways (map01100)

Name of this reaction: 1-(1-alkenyl)-sn-glycero-3-phosphoethanolamine ethanolaminehydrolase
KEGG reaction R07388

Enzymes
  alkylglycerophosphoethanolamine phosphodiesterase (EC 3.1.4.39)

Orthologs
  ectonucleotide pyrophosphatase/phosphodiesterase family member 2 (ENPP2, K01122): human ENPP2
  lysophospholipase D (GDPD1_3, GDE4_7, K22387): human GDPD1, GDPD3

Cross-references
  RHEA: 36206
